IR (Ionising Radiation)
Signalling relations curated in SPIKE. Organism: Homo sapiens.

Downstream: IR activates (+) DSB [Karlsson 2007, PMID 17963495]
Downstream: IR activates (+) SSB [Jones 1994, PMID 8184001]
Downstream: IR activates (+) SRC [Kim 2008, PMID 19074832]
Downstream: IR activates (+) EGFR by indirect [Rodemann 2007, PMID 18058366]